Pathway figure: Targeting fibroblast growth factor (FGF)-inducible 14 (Fn14) for tumor therapy
Paper: Targeting fibroblast growth factor (FGF)-inducible 14 (Fn14) for tumor therapy. Olena Zaitseva, et al. Front Pharmacol. 2022;13:935086. PMC9634131, F1
Possible Mus musculus genes, matched automatically to the figure's text: Traf3, ap, Traf2

Caption: Model of TWEAK-induced NF-κB signaling. Dependent on the interplay of sTWEAK, memTWEAK, Fn14, TRAF-cIAP1/2 and TRAF3-cIAP1/2-NIK complexes, three different states of NFκB signaling can be distinguished: i) In the absence of TWEAK, TRAF3-cIAP1/2-NIK complexes interact with TRAF2-cIAP1/2 complexes in the cytoplasm. This results in cIAP1/2 transactivation and by help of E2 proteins to K48 ubiquitination of NIK by the cIAPs, proteasomal degradation of NIK and thus in constitutive inhibition of the alternative NF-κB pathway (left panel). ii) In the presence of sTWEAK, ligated trimeric Fn14 complexes are formed which recruit a single TRAF2-cIAP1/2 complex and reduces so the availability of the latter for NIK degradation. As a consequence, there is reduced NIK degradation leading to accumulation of NIK and eventually to signal-induced alternative NF-κB signaling. Since the Fn14-bound single TRAF2-cIAP1 and TRAF2-cIAP2 complexes remain largely inactive due to missing cIAP1/2 transactivation, there is no/poor classical NFκB signaling (middle panel). iii) In the presence of memTWEAK, ligated trimeric Fn14 complexes are formed, too but due to their high concentrations in the cell-to-cell contact zone these complexes cluster secondarily leading to the recruitment of several TRAF2-cIAP1/2 complexes to the Fn14 clusters. Again, this reduces the availability of TRAF2-cIAPs complexes for NIK degradation and triggers the alternative NF-κB pathway. However, since the Fn14-clusters bind several TRAF2-cIAP1/2 complexes, transactivation of cIAPs becomes possible leading eventually in classical NFκB signaling (right panel).
